E3 ubiquitin ligase: 5L
Species: Yaba-like disease virus (YLDV)
Database: UbiBrowser, known E3 ligase substrates
Description: E3 family: Other

Substrates (1):
- CD4: PMID 22199232
